A drug group

## Class
  Neuropsychiatric agent
  DG01837  Barbiturate sedative-hypnotics
  DG02030  Anesthetics
  DG02027  General anesthetics
  DG02025  Barbiturate anesthetics

The drug group described above: Methohexital
KEGG drug group DG00789

## Members
  D04985  Methohexital (USP/INN)
  D00712  Methohexital sodium (USP)  <US>

## Comment
  ATC code: N01AF01 N05CA15
